TNFRSF13B: innate immunity interactions
Curated in InnateDB. Organism: Homo sapiens.

IRAK1 interacts with TNFRSF13B (physical association). pull down, B cell, B-lymphoma cell line, PMID 20676093; affinity chromatography technology, PMID 20676093
IRAK4 interacts with TNFRSF13B (physical association). pull down, B cell, B-lymphoma cell line, PMID 20676093; affinity chromatography technology, PMID 20676093
MYD88 interacts with TNFRSF13B (physical association). pull down, B cell, B-lymphoma cell line, PMID 20676093; anti bait coimmunoprecipitation, B cell, B-lymphoma cell line, PMID 20676093; anti tag coimmunoprecipitation, epithelial cell, embryonic kidney cell line, PMID 20676093; affinity chromatography technology, PMID 20676093
MYD88 physically interacts with TNFRSF13B (physical interaction). pull down, PMID 20676093
TNFRSF13B interacts with CAMLG (physical association). pull down, B cell, B-lymphoma cell line, PMID 20676093; affinity chromatography technology, PMID 10880535; affinity chromatography technology, PMID 9311921; affinity chromatography technology, PMID 20676093
TNFRSF13B interacts with TRAF5 (physical association). pull down, B cell, B-lymphoma cell line, PMID 20676093; affinity chromatography technology, PMID 10880535; affinity chromatography technology, PMID 20676093
TRAF2 interacts with TNFRSF13B (physical association). pull down, B cell, B-lymphoma cell line, PMID 20676093; anti bait coimmunoprecipitation, B cell, peripheral blood, PMID 20676093; affinity chromatography technology, PMID 10880535; affinity chromatography technology, PMID 20184394; affinity chromatography technology, PMID 20676093
TRAF6 interacts with TNFRSF13B (physical association). pull down, B cell, B-lymphoma cell line, PMID 20676093; affinity chromatography technology, PMID 10880535; affinity chromatography technology, PMID 20676093